Pathway figure: Expression of the KDM5A signaling pathway in pancreatic cancer (MetaCore)
Paper: Multiple Comprehensive Analyses Identify Lysine Demethylase KDM as a Potential Therapeutic Target for Pancreatic Cancer. Wan-Jou Shen, et al. Int J Med Sci. 2024;21(11). PMC11373554, F6
Text mining of the figure suggests these Homo sapiens genes: GDNF, RET, ATR, HGF, ATM, BRCA1, RYBP, TH, SPO11, CDK4

Caption: Expression of the KDM5A signaling pathway in pancreatic cancer (MetaCore). We used the MetaCore platform to analyze genes coexpressed with KDM5A from the associated TCGA database. Our analysis revealed that "DNA damage" was the most common biological process
